Unraveling the influence of Alpha-mangostin on MDA-MB-231 cell line via WNT/Beta-catenin signaling pathway: in silico and in vitro approaches
Unraveling the influence of α-mangostin on MDA-MB-231 cell line via WNT/β-catenin signaling pathway: in silico and in vitro approaches. Riezki Amalia, et al. Front Pharmacol. 2025;16(NA). PMC12521263, F8

Proposed mechanism of action of α-mangostin in modulating the Wnt/β-catenin signaling pathway

Possible Homo sapiens genes, matched automatically to the figure's text: CTNNB1, CCND1, MYC
